Organism: Schizosaccharomyces pombe
Source: Gene Ontology annotations (PomBase)

Regulated targets (1):
- rho1 (SPAC1F7.04), Rho family GTPase Rho1: target of GTPase activator activity, genetic interaction, PMID 11737264; target of GTPase activator activity, physical interaction, PMID 11737264

Protein: rga1
Regulator gene: SPBC3F6.05, Rho-type GTPase-activating protein Rga1
